peptidoglycan cross-bridge biosynthesis IV (Weissella viridescens) (MetaCyc pathway; reactions matched in BKMS-react)

1. UDP-N-acetyl-alpha-D-muramoyl-L-alanyl-gamma-D-glutamyl-L-lysyl-D-alanyl-D-alanine + L-alanyl-[tRNAAla] = UDP-N-acetyl-alpha-D-muramoyl-L-alanyl-gamma-D-glutamyl-N6-(L-alanyl)-L-lysyl-D-alanyl-D-alanine + tRNAAla + H+
   enzyme: UDP-N-acetylmuramoylpentapeptide-lysine N6-alanyltransferase (EC 2.3.2.10)
   note: natural substrates, nucleotide
   ids: MetaCyc 2.3.2.10-RXN
2. UDP-N-acetyl-alpha-D-muramoyl-L-alanyl-gamma-D-glutamyl-N6-(L-alanyl)-L-lysyl-D-alanyl-D-alanine + L-seryl-[tRNAser] = UDP-N-acetylmuramoyl-L-alanyl-D-glutamyl-N6-(L-seryl-L-alanyl)-L-lysyl-D-alanyl-D-alanine + tRNAser + H+
   enzyme:  (EC 2.3.2)
   note: natural substrates, nucleotide
   ids: MetaCyc RXN-11311
Gene names in square brackets are Swiss-Prot proteins with that EC number.